Transcription factor: MSX1 (msh homeobox 1)
Species: Homo sapiens
Database: OmniPath curated transcription factor targets

Targets, with the resources that list them (6):
- DKK1 (dickkopf Wnt signaling pathway inhibitor 1): CollecTRI, DoRothEA, ExTRI, NTNU.Curated, Pavlidis2021, TRRUST; PMID 22455953, 25545010
- NOTCH3 (notch receptor 3): CollecTRI, DoRothEA, TRRUST; PMID 18201699
- CGA (glycoprotein hormones, alpha polypeptide): CollecTRI, DoRothEA, ExTRI, GEREDB, NTNU.Curated, TFactS, TRRUST; PMID 18379900, 19262020, 23371388
- ZHX2 (zinc fingers and homeoboxes 2): CollecTRI, DoRothEA, TRRUST; PMID 22078940
- HEY1 (hes related family bHLH transcription factor with YRPW motif 1): CollecTRI, DoRothEA, TRRUST; PMID 18201699
- DLK1 (delta like non-canonical Notch ligand 1): CollecTRI, DoRothEA, TRRUST; PMID 18201699
